Octadecenoyl-CoA (cpd15274) in ModelSEED biochemistry

formula C39H65N7O17P3S, charge -3, mass 1028.0

Synonyms: Octadecenoyl-CoA (n-C18:1CoA)

BiGG odecoa

Formed in:
- ATP [inside] + CoA [inside] + H+ [inside] + octadecenoate [outside] <=> PPi [inside] + AMP [inside] + Octadecenoyl-CoA [inside] (rxn08455, EC 6.2.1.3)
- ATP + CoA + H+ + octadecenoate <=> PPi + AMP + Octadecenoyl-CoA (rxn09448)
- NADPH + O2 + 2 H+ + strcoa <=> 2 H2O + NADP + Octadecenoyl-CoA (rxn09458)
- H2O [inside] + ATP [inside] + Octadecenoyl-CoA [outside] => ADP [inside] + Phosphate [inside] + H+ [inside] + Octadecenoyl-CoA [inside] (rxn09844)
Consumed in:
- H2O + Octadecenoyl-CoA <=> CoA + 2 H+ + octadecenoate (rxn08445)
- Octadecenoyl-CoA <=> H+ + (2E)-Octadecenoyl-CoA (rxn09038, EC 5.3.3.8)
- NADPH + O2 + H+ + Octadecenoyl-CoA <=> 2 H2O + NADP + Octadecynoyl-CoA (rxn09457)
- 8 H2O + 8 NAD + 7 O2 + 8 CoA + Octadecenoyl-CoA <=> 8 NADH + 9 Acetyl-CoA + 7 H2O2 + 9 H+ (rxn09467)
- 8 H2O + 8 NAD + NADPH + 8 O2 + 8 CoA + Octadecenoyl-CoA <=> 8 NADH + NADP + 9 Acetyl-CoA + 8 H2O2 + 8 H+ (rxn09468)
- 0.27 Palmitoyl-CoA + 0.05 strcoa + 0.06 Lauroyl-CoA + 0.1 Myristoyl-CoA + 0.02 Decanoyl-CoA + 0.01 1,2-Diacylglycerol, yeast-specific + 0.17 Hexadecenoyl-CoA + 0.09 Octadecynoyl-CoA + 0.24 Octadecenoyl-CoA <=> CoA + 0.01 Triglyceride (rxn09491)
- Glycerone-phosphate + 0.27 Palmitoyl-CoA + 0.05 strcoa + 0.06 Lauroyl-CoA + 0.1 Myristoyl-CoA + 0.02 Decanoyl-CoA + 0.17 Hexadecenoyl-CoA + 0.09 Octadecynoyl-CoA + 0.24 Octadecenoyl-CoA <=> CoA + 0.01 1-Acyl-glycerone 3-phosphate, yeast-specific (rxn09547)
- Glycerol-3-phosphate + 0.27 Palmitoyl-CoA + 0.05 strcoa + 0.06 Lauroyl-CoA + 0.1 Myristoyl-CoA + 0.02 Decanoyl-CoA + 0.17 Hexadecenoyl-CoA + 0.09 Octadecynoyl-CoA + 0.24 Octadecenoyl-CoA <=> CoA + 0.01 1-Acyl-sn-glycerol 3-phosphate (rxn09548)
- 0.27 Palmitoyl-CoA + 0.05 strcoa + 0.01 1-Acyl-sn-glycerol 3-phosphate + 0.06 Lauroyl-CoA + 0.1 Myristoyl-CoA + 0.02 Decanoyl-CoA + 0.17 Hexadecenoyl-CoA + 0.09 Octadecynoyl-CoA + 0.24 Octadecenoyl-CoA <=> CoA + 0.01 Phosphatidate, yeast-specific (rxn09555)
- ATP + 2 O2 + 2 L-Lysine + L-Threonine + SALC + (R)-3-Hydroxybutanoate + Octadecenoyl-CoA <=> 5 H2O + ADP + Phosphate + CoA + CO2 + 4 H+ + Mycobactin S (rxn10698)
- ATP + 2 O2 + 2 L-Lysine + L-Serine + SALC + (R)-3-Hydroxybutanoate + Octadecenoyl-CoA <=> 5 H2O + ADP + Phosphate + CoA + CO2 + 2 H+ + mycobactin T (rxn10730)
- 0.02 Palmitoyl-CoA + 0.03 strcoa + 0.015 Myristoyl-CoA + 0.01 Episterol + 0.655 Hexadecenoyl-CoA + 0.01 Hexacosanoyl-CoA + 0.27 Octadecenoyl-CoA <=> CoA + 0.935 H+ + 0.01 episterol ester, yeast-specific (rxn13254)
- 0.02 Palmitoyl-CoA + 0.03 strcoa + 0.01 Ergosterol + 0.015 Myristoyl-CoA + 0.655 Hexadecenoyl-CoA + 0.01 Hexacosanoyl-CoA + 0.27 Octadecenoyl-CoA <=> CoA + 0.01 ergosterol-ester (rxn13257)
- 0.02 Palmitoyl-CoA + 0.03 strcoa + 0.015 Myristoyl-CoA + 0.01 Fecosterol + 0.655 Hexadecenoyl-CoA + 0.01 Hexacosanoyl-CoA + 0.27 Octadecenoyl-CoA <=> CoA + 0.935 H+ + 0.01 fecosterol ester, yeast-specific (rxn13287)
- 0.02 Palmitoyl-CoA + 0.03 strcoa + 0.01 Lanosterol + 0.015 Myristoyl-CoA + 0.655 Hexadecenoyl-CoA + 0.01 Hexacosanoyl-CoA + 0.27 Octadecenoyl-CoA <=> CoA + 0.935 H+ + 0.01 lanosterol ester, yeast-specific (rxn13335)
- 0.27 Palmitoyl-CoA + 0.05 strcoa + 0.06 Lauroyl-CoA + 0.1 Myristoyl-CoA + 0.02 Decanoyl-CoA + 0.17 Hexadecenoyl-CoA + 0.09 Octadecynoyl-CoA + 0.24 Octadecenoyl-CoA + 0.01 1-Acyl-sn-glycerol-3-phosphocholine, yeast-specific <=> CoA + 0.01 Lecithin (rxn13342)
- 0.02 Palmitoyl-CoA + 0.03 strcoa + 0.015 Myristoyl-CoA + 0.01 Zymosterol + 0.655 Hexadecenoyl-CoA + 0.01 Hexacosanoyl-CoA + 0.27 Octadecenoyl-CoA <=> CoA + 0.935 H+ + 0.01 zymosterol ester, yeast-specific (rxn13416)